MNXR188850: Sulfate adenylyltransferase ADP

Reaction: adenosine 5'-phosphosulfate + phosphate = H(+) + ADP + sulfate
Mass and charge balanced.
Compounds:
- adenosine 5'-phosphosulfate (MNXM1103086; chebi:58243), C10H12N5O10PS, charge -2, SMILES NC1=NC=NC2=C1N=CN2[C@@H]1O[C@H](COP(=O)([O-])OS(=O)(=O)[O-])[C@@H](O)[C@H]1O
- phosphate (MNXM9; chebi:43474), HO4P, charge -2, SMILES [H]OP(=O)([O-])[O-]
- H(+) (MNXM1; mnx:PROTON), H, charge 1, SMILES [H+]
- ADP (MNXM40333; chebi:456216), C10H12N5O10P2, charge -3, SMILES NC1=NC=NC2=C1N=CN2[C@@H]1O[C@H](COP(=O)([O-])OP(=O)([O-])[O-])[C@@H](O)[C@H]1O
- sulfate (MNXM58; chebi:16189), O4S, charge -2, SMILES O=S(=O)([O-])[O-]
EC numbers: 2.7.7.5 (sulfate adenylyltransferase (ADP))

The same reaction in each source database:
- BiGG SLFAT (Sulfate adenylyltransferase ADP): Adenosine 5'-phosphosulfate + Phosphate = ADP C10H12N5O10P2 + H+ + Sulfate
- KEGG R00530 (ADP:sulfate adenylyltransferase): ADP + Sulfate <=> Orthophosphate + Adenylyl sulfate
- MetaCyc SULFATE-ADENYLYLTRANSFERASE-ADP-RXN: sulfate + H+ + ADP <= adenosine 5'-phosphosulfate + phosphate
- Rhea 16529: sulfate + ADP + H(+) = adenosine 5'-phosphosulfate + phosphate
- ModelSEED rxn00380 (ADP:sulfate adenylyltransferase; ADP-sulfurylase; R00530; adenosine diphosphate sulfurylase; sulfate (adenosine diphosphate) adenylyltransferase; sulfate adenylyltransferase (ADP)): ADP + Sulfate = Phosphate + APS
- ModelSEED rxn27260 (sulfate adenylyltransferase (ADP); ADP-sulfurylase; ADP:sulfate adenylyltransferase; SULFATE-ADENYLYLTRANSFERASE-ADP-RXN.x; adenosine diphosphate sulfurylase; sulfate (adenosine diphosphate) adenylyltransferase): ADP + Sulfate = Phosphate + APS
